NOL12 (nucleolar protein 12)
Signalling relations curated in SPIKE. Organism: Homo sapiens.

Interacts with: CDK4 (Y2H) [PMID 17145710]; SF3B3 (Y2H) [PMID 17145710]; SAP18 (Y2H) [PMID 17145710]; KIAA1191 (Y2H) [PMID 17145710]; SOD2 (Y2H) [PMID 17145710]